Relations of Homo sapiens (R)-mevalonate in HumanCyc, through Pathway Commons
Pathway Commons derived these pairs by rule from the database's reactions. Any PMIDs belong to those reactions, and may not test the pair.

(R)-mevalonate is used to produce mevalonolactone.